Organism: Methylococcus capsulatus (strain ATCC 33009 / NCIMB 11132 / Bath)

Member: Elongation factor P, gene efp (MCA1320), UniProt Q609B5
  Location: Cytoplasm
  Function: Involved in peptide bond synthesis. Alleviates ribosome stalling that occurs when 3 or more consecutive Pro residues or the sequence PPG is present in a protein, possibly by augmenting the peptidyl transferase activity of the ribosome. Modification of Lys-34 is required for alleviation.
  Evidence for the pathway: by sequence model

Pathway: polypeptide chain elongation (protein biosynthesis) in Methylococcus capsulatus (strain ATCC 33009 / NCIMB 11132 / Bath).
